KCNH2 (Homo sapiens): relations recorded in Comparative Toxicogenomics Database
Pathway Commons computed the links between genes from records about chemicals. Many just mean that two genes share a chemical or a treatment in the cited papers.

KCNH2 catalyses a step that follows the step catalysed by ADRB2 [PMID 8102213, 17292646, 34058295]; AGT [PMID 12869368, 34058295]; NGB [PMID 19154338, 34058295]; SOD2 [PMID 19917352, 34058295].
KCNH2 has its expression controlled by MIR21 [PMID 25395240]; MIR23A [PMID 25395240]; TGFB1.
KCNH2 has its state changed by ABCC4 [PMID 22162766, 34058295]; ADRB2 [PMID 8102213, 17292646, 19139152, 24200993]; AGT [PMID 12869368, 19139152, 24200993]; CYP1A2 [PMID 18701618, 36083301]; CYP2C19 [PMID 18701618, 36083301]; CYP2C9 [PMID 14726986, 15094477, 15272206]; CYP2D6 [PMID 14726986, 15094477, 15272206, 15541258, 15679475, 18701618 and 1 more]; CYP3A4 [PMID 11005845, 11717173, 12388285, 14678746, 15272206, 18701618 and 2 more]; NGB [PMID 19139152, 19154338, 24200993]; SLCO2B1 [PMID 15272206, 19285480]; SOD2 [PMID 19139152, 19917352, 24200993].
KCNH2 is affected by (+)-butaclamol [PMID 28551711]; (-)-lobeline [PMID 28551711]; (R,R,R)-alpha-tocopherol [PMID 12531891]; (S)-duloxetine hydrochloride [PMID 28551711]; (S)-naringenin [PMID 18057881]; (Z)-chlorprothixene [PMID 28551711]; 1,1,1-Trichloro-2-(o-chlorophenyl)-2-(p-chlorophenyl)ethane [PMID 21362439]; 1,3-bis(2-ethylhexyl)-5-methyl-1,3-diazinan-5-amine [PMID 28551711]; 1,3-diphenylguanidine [PMID 21362439]; 1-(4-chlorophenyl)-4-(dimethylamino)-2,3-dimethyl-2-butanol [PMID 19034038, 28551711]; 1-[10-[3-[4-(2-hydroxyethyl)-1-piperidinyl]propyl]-2-phenothiazinyl]ethanone [PMID 28551711]; 1-[2-[(4-chlorophenyl)-phenylmethoxy]ethyl]piperidine [PMID 28551711]; 1-phenyl-1-cyclopentanecarboxylic acid 2-[2-(diethylamino)ethoxy]ethyl ester [PMID 19034038]; 10H-phenothiazine [PMID 28551711]; 2,2-diphenylacetic acid (1-ethyl-3-piperidinyl) ester [PMID 28551711]; 2-[(3-butyl-1-isoquinolinyl)oxy]-N,N-dimethylethanamine [PMID 28551711]; 2-[2-(diethylamino)ethylamino]-2-phenylacetic acid 3-methylbutyl ester [PMID 28551711]; 2-[4-[4,4-bis(4-fluorophenyl)butyl]-1-piperazinyl]-N-(2,6-dimethylphenyl)acetamide [PMID 16278312, 21158687, 28551711]; 2-deoxy-D-glucose [PMID 12531891]; 2-hydroxy-2,2-diphenylacetic acid 2-(diethylamino)ethyl ester [PMID 28551711]; 3,3',4,4',5-pentachlorobiphenyl [PMID 22676973]; 3,3-diphenyl-N-(1-phenylethyl)-1-propanamine [PMID 28551711]; 3,4-dimethoxybenzoic acid 4-[ethyl-[1-(4-methoxyphenyl)propan-2-yl]amino]butyl ester [PMID 28551711]; 3,6-diaminoacridine [PMID 28551711]; 3-[1-[4-(4-fluorophenyl)-4-oxobutyl]-4-piperidinyl]-1H-benzimidazol-2-one [PMID 28551711].
KCNH2 is affected by 4,4'-sulfonyldiphenol [PMID 31601247]; 4-[1-hydroxy-2-[4-(phenylmethyl)-1-piperidinyl]propyl]phenol [PMID 17460149, 28551711]; 4-amino-5-chloro-2-methoxy-N-[1-(phenylmethyl)-4-piperidinyl]benzamide [PMID 28551711]; 4-aminopyridine [PMID 19915712]; 6-chloro-5-(2,3-dichlorophenoxy)-2-(methylthio)-1H-benzimidazole [PMID 28551711]; ATP [PMID 12531891]; Aflatoxin B2 alpha [PMID 30157460]; Ammothamnine [PMID 23103450]; Arkin (TN) [PMID 12695533, 17146843]; Arsenic [PMID 18414638]; Arsenic Trioxide [PMID 15070760, 15213294, 22853924, 22977528, 23103450, 25107562 and 3 more]; Azimilide [PMID 15821840, 16960444, 18057881]; Balofloxacin; Benzethonium [PMID 21362439, 23313619, 24052561]; Bromocyclen [PMID 28551711]; Bromperidol [PMID 28551711]; CGP 52608 [PMID 28238834]; Cisapride [PMID 9395068, 10531299, 11741928, 12052668, 14975710, 15306208 and 12 more]; Clotiapine [PMID 28551711]; DDT [PMID 28551711]; Danofloxacin; Didecyldimethylammonium [PMID 21362439, 28551711]; Dithiazanine [PMID 28551711]; Domiphen bromide [PMID 21362439, 28551711]; E-4031 [PMID 10219239, 10531299, 11741928, 12070109, 12359267, 14709917 and 12 more].
KCNH2 is affected by Ebastine [PMID 28551711]; Eburnamonine [PMID 28551711]; Febantel [PMID 28551711]; Flupenthixol [PMID 28551711]; Glucose [PMID 12531891]; Grepafloxacin [PMID 21158687]; Halofantrine [PMID 28551711]; ICI 118551 [PMID 15679475, 16314852]; Liranaftate [PMID 28551711]; Maprotiline [PMID 21158687]; Mebhydrolin napadisilate [PMID 28551711]; Mefloquine [PMID 21158687, 28551711]; Mercury [PMID 16823088]; Mibefradil [PMID 21158687, 28551711]; Mitragynine [PMID 27260674]; Mizolastine [PMID 11082114, 28551711]; N(alpha)-methyl-L-tryptophan [PMID 31054353]; N-[2-(4-bromocinnamylamino)ethyl]isoquinoline-5-sulfonamide [PMID 22853924]; N-benzyloxycarbonyl-L-leucyl-L-leucyl-L-leucinal [PMID 28521025]; N-methyl-4-[2-(phenylmethyl)phenoxy]-1-butanamine [PMID 28551711]; Nifekalant [PMID 22020101, 28551711]; Niflumic acid [PMID 12359267]; Niguldipine [PMID 28551711]; Nitrovin [PMID 28551711]; Norfluoxetine [PMID 16967046].
KCNH2 is affected by Orbifloxacin; Oxyphencyclimine [PMID 28551711]; Panaxadiol [PMID 15842772]; Panaxatriol [PMID 15842772]; Prenylamine [PMID 16278312, 28551711]; Resveratrol [PMID 25107562]; Robenidine [PMID 28551711]; Salmeterol xinafoate [PMID 28551711]; Syrosingopine [PMID 28551711]; Terfenadine [PMID 8641472, 8772706, 9395068, 9694927, 10422790, 10604956 and 18 more]; Tripelennamine [PMID 28551711]; Triton X-100 [PMID 24052561]; Valnemulin [PMID 28551711]; Verapamil [PMID 14975710, 15671647, 19583963, 21158687, 21362439, 24052561 and 1 more]; Vinpocetine [PMID 17146843, 19583963]; Vitamin E [PMID 14973143, 19244175]; Xanthine [PMID 12531891, 14973143]; acetylmethadol [PMID 21158687]; acid [PMID 15821840]; aflatoxin B1 [PMID 30157460]; ajmaline [PMID 15599706, 24052561]; aldehyde [PMID 25014914]; all-trans-retinoic acid [PMID 15894607, 23830798]; alpidem [PMID 24052561]; alverine [PMID 28551711].
KCNH2 is affected by amantadine [PMID 21158687]; amiodarone [PMID 10208308, 11238279, 15618689, 15671647, 15821840, 16960444 and 8 more]; amitriptyline [PMID 19583963, 21158687]; amorolfine [PMID 28551711]; amperozide [PMID 19583963]; amsacrine; aprindine [PMID 28551711]; aripiprazole [PMID 21158687, 28551711]; aristolochic acid A [PMID 33212167]; astemizole [PMID 8641472, 10422790, 10531299, 10828461, 11040061, 11082114 and 9 more]; atrazine [PMID 22378314]; azaperone [PMID 28551711]; azaspiracid; azelastine [PMID 28551711]; benzatropine [PMID 28551711]; benzo[a]pyrene [PMID 27901495, 30157460]; benzo[e]pyrene [PMID 30157460]; benzoic acid 2-[1-[3-(trifluoromethyl)phenyl]propan-2-ylamino]ethyl ester [PMID 28551711]; benzydamine [PMID 28551711]; bepridil [PMID 14975710, 15671647, 21158687, 24052561]; betahistine [PMID 28551711]; bisphenol A [PMID 31601247]; bopindolol [PMID 28551711]; brefeldin A [PMID 35680041]; bromhexine [PMID 28551711].
KCNH2 is affected by brompheniramine [PMID 17010640, 17516459]; buclizine [PMID 28551711]; butanal [PMID 26079696]; butoconazole [PMID 28551711]; calcitriol [PMID 21592394]; carbinoxamine [PMID 28551711]; carmustine [PMID 15980968]; carvedilol [PMID 11164846, 16314852, 22020101]; cefotetan [PMID 28551711]; cepharanthine [PMID 28551711]; cetalkonium chloride [PMID 28551711]; chloramine T [PMID 17624316]; chlorobutanol [PMID 14527710, 20071423]; chloroform [PMID 22024336]; chlorphenamine [PMID 16278312, 19885040, 21158687]; chlorpromazine [PMID 15071359, 21158687, 24052561]; cibenzoline [PMID 24052561]; ciclopirox [PMID 21158687]; cinacalcet [PMID 28551711]; cinchocaine [PMID 28551711]; cinchonine [PMID 28551711]; ciprofloxacin; cisplatin [PMID 22020779, 27594783]; clarithromycin [PMID 24052561]; clemastine [PMID 28551711].
KCNH2 is affected by clofazimine [PMID 28551711]; clofedanol [PMID 28551711]; clomipramine [PMID 21158687]; clopenthixol [PMID 28551711]; clorotepine [PMID 28551711]; clotrimazole [PMID 28551711]; clozapine [PMID 21158687]; cobalt dichloride [PMID 22941251]; codeine [PMID 19034038]; crizotinib [PMID 23707608]; crystal violet [PMID 28551711]; curcumin [PMID 28551711]; cyamemazine [PMID 16494862, 18957172]; cyclosporin A [PMID 27989131]; dantrolene [PMID 24052561]; darifenacin [PMID 28551711]; daunorubicin [PMID 26537877, 28940058]; denopamine [PMID 28551711]; deptropine [PMID 28551711]; desipramine [PMID 20211602, 24052561]; desloratadine [PMID 28551711, 29143966]; desmethylastemizole; dexbrompheniramine [PMID 28551711]; dexetimide [PMID 28551711]; dextromethorphan [PMID 19034038].
KCNH2 is affected by diallyl trisulfide [PMID 23272117, 24504171]; difloxacin; digoxin [PMID 19139152]; diphenylpyraline [PMID 28551711]; dipyridamole [PMID 17146843]; disopyramide [PMID 18724381, 28551711]; dobutamine [PMID 24052561]; dofetilide [PMID 9395068, 10828461, 15821840, 16960444, 17042915, 17376289 and 6 more]; dolasetron [PMID 28551711]; domperidone [PMID 15640612, 19583963, 28551711]; doxepin [PMID 21158687]; doxorubicin [PMID 19915844, 26537877, 28940058, 29803840]; dronedarone [PMID 15618689]; droperidol [PMID 16757186, 21158687, 28551711]; dutasteride [PMID 28551711]; dyclonine [PMID 28551711]; econazole [PMID 21362439]; eletriptan [PMID 28551711]; eliprodil [PMID 19583963]; emedastine [PMID 28551711]; enoxacin; enrofloxacin; epinastine [PMID 28551711]; erlotinib hydrochloride [PMID 23707608, 35680041]; erythromycin A [PMID 16086867, 24052561].
KCNH2 is affected by ezogabine [PMID 28641963]; fenoverine [PMID 28551711]; fentanyl [PMID 28551711]; fexofenadine [PMID 12070109, 28521025]; fingolimod hydrochloride [PMID 25223691]; flecainide [PMID 24052561]; fleroxacin; flufenamic acid [PMID 12359267]; fluoxetine [PMID 11805215, 16967046, 21158687, 24052561, 35680041]; flurazepam [PMID 28551711]; fluvoxamine [PMID 21158687, 24052561]; fomocaine [PMID 28551711]; formoterol fumarate [PMID 28551711]; fulvestrant [PMID 31601247]; gabapentin [PMID 15716081]; gatifloxacin; geldanamycin [PMID 12775586, 24052561]; ginsenoside Rb1 [PMID 15842772]; ginsenoside Rf [PMID 15842772]; ginsenoside Rg1 [PMID 15842772]; glyburide [PMID 24052561]; gramicidin S [PMID 19139152]; haloperidol [PMID 15671647, 16278312, 16494862, 19583963, 20208034, 21158687]; hexadecyl-[2-[(4-methoxyphenyl)methyl-(2-pyrimidinyl)amino]ethyl]-dimethylammonium [PMID 28551711]; hydrogen peroxide [PMID 10828461].
KCNH2 is affected by hydroxychloroquine; hydroxyzine [PMID 19057127]; ibogaine [PMID 23707769, 24307198]; idarubicin [PMID 24052561]; imatinib methanesulfonate [PMID 35680041]; imipramine [PMID 19583963, 21158687, 24052561]; ipriflavone [PMID 28551711]; isoconazole [PMID 28551711]; ivabradine [PMID 28551711]; ketoconazole [PMID 9694927, 16542653, 17965736, 24052561, 29143966]; lamotrigine [PMID 15716081]; lenperone [PMID 28551711]; lidocaine [PMID 24052561]; lofepramine [PMID 28551711]; lomefloxacin; loratadine [PMID 10604956, 16278312, 21158687, 29143966]; lovastatin [PMID 16278312]; loxapine [PMID 28551711]; lubeluzole; malachite green cation [PMID 21362439]; manidipine [PMID 28551711]; mepyramine [PMID 16278312, 21158687]; mesoridazine [PMID 17042915]; methadone [PMID 14527710]; methapyrilene [PMID 30157460].
KCNH2 is affected by methdilazine [PMID 28551711]; methiothepin [PMID 28551711]; methylmercury chloride [PMID 28001369]; metixene [PMID 28551711]; metoclopramide [PMID 15640612]; metoprolol [PMID 15679475, 16314852]; mexiletine [PMID 24052561]; miconazole [PMID 28551711]; mitoxantrone [PMID 26537877, 28940058]; moxifloxacin [PMID 24052561, 27553911]; nadifloxacin; naftifine [PMID 28551711]; nefazodone [PMID 24052561, 26821276, 28551711]; nilotinib [PMID 23707608, 35680041]; nimesulide [PMID 24052561]; norfloxacin; nortriptyline [PMID 21158687]; ofloxacin; olanzapine [PMID 16494862, 21158687]; oligomycin B [PMID 24052561]; ouabain [PMID 19139152, 21158687]; oxeladin [PMID 28551711]; oxiconazole [PMID 28551711]; oxybuprocaine [PMID 28551711]; paliperidone palmitate [PMID 21394035].
KCNH2 is affected by palonosetron [PMID 28551711]; parathiazine [PMID 28551711]; pecazine [PMID 28551711]; pefloxacin; pentamidine [PMID 15340016, 15711590, 19652455, 21158687]; pentanal [PMID 26079696]; pentobarbital [PMID 11862331]; perfluorooctanoic acid [PMID 36326898]; perhexiline; periciazine [PMID 28551711]; perphenazine [PMID 21158687, 28551711]; phentolamine [PMID 19583963, 24052561]; phenylephrine [PMID 19419905]; phenytoin [PMID 21158687]; pimobendan [PMID 24052561]; pimozide [PMID 15671647, 19583963, 21158687, 24052561]; pizotifen [PMID 28551711]; potassium atom [PMID 15618689, 16960444, 19139152, 24200993]; pridinol [PMID 28551711]; probucol [PMID 15043509]; procainamide; profenamine [PMID 28551711]; promazine [PMID 28551711]; propafenone [PMID 16278312, 18724381, 21158687, 24052561]; propanal [PMID 26079696].
KCNH2 is affected by propranolol [PMID 15679475, 16314852]; pyridine; pyruvic acid [PMID 12531891]; pyrvinium [PMID 28551711]; quetiapine fumarate [PMID 21158687, 28551711]; quifenadine [PMID 28551711]; quinacrine [PMID 28551711]; quinidine [PMID 11741928, 12695533, 15671647, 15673388, 15821840, 16960444 and 9 more]; quinine [PMID 12695533, 28551711]; ractopamine [PMID 28551711]; radicicol [PMID 12775586]; ranolazine [PMID 24052561, 28521025]; reactive oxygen species [PMID 9326673]; rescinnamine [PMID 28551711]; reserpine [PMID 21362439, 28551711]; risperidone [PMID 21158687]; ritanserin [PMID 19583963]; rolipram [PMID 17146843]; rose bengal [PMID 28551711]; rosuvastatin calcium [PMID 28551711]; rotenone [PMID 24052561]; rotigotine [PMID 28551711]; rubidium atom [PMID 19139152]; saponin [PMID 15842772]; sertaconazole [PMID 28551711].
KCNH2 is affected by sertindole [PMID 16278312, 21158687, 24052561]; sertraline [PMID 28551711]; sodium arsenite [PMID 28589171]; sodium atom [PMID 19139152]; sodium cyanide [PMID 12531891]; sorafenib [PMID 28551711]; sotalol [PMID 16757186, 16960444, 22198052, 24052561, 30561737]; strychnine [PMID 28551711]; sunitinib [PMID 21906609, 23707608, 24052561]; tacrine [PMID 24052561]; tamoxifen [PMID 19583963, 21158687, 21362439, 28551711]; tazarotene [PMID 28551711]; terbinafine [PMID 28551711]; terconazole [PMID 28551711]; terodiline [PMID 21158687]; testosterone [PMID 21592394]; tetramethrin [PMID 28551711]; thioridazine [PMID 15671647, 16278312, 21158687, 24052561]; tiamulin [PMID 28551711]; tifenamil [PMID 28551711]; tipepidine [PMID 28551711]; tiquizium bromide [PMID 28551711]; tolcapone [PMID 24052561]; topiramate [PMID 15716081]; toremifene [PMID 28551711].
KCNH2 is affected by trazodone [PMID 15740727, 28551711]; trichostatin A [PMID 24935251]; trifluoperazine [PMID 21158687]; trifluperidol [PMID 19583963]; triflupromazine [PMID 28551711]; triprolidine [PMID 28551711]; valproic acid [PMID 23179753, 25979313, 29154799]; vandetanib [PMID 35680041]; vanoxerine [PMID 19583963]; venlafaxine hydrochloride [PMID 21158687]; vincamine [PMID 28551711]; xaliproden [PMID 28551711]; zimeldine [PMID 24052561]; zinc pyrithione [PMID 28551711]; ziprasidone [PMID 28551711].
KCNH2 is in a complex with HSP90AA1; KCNE2 [PMID 10219239, 14681455]; RORA.